Cspg5 (MGI:MGI:1352747)
GO-CAM causal activity model. Organism: Mus musculus.

Annotated activities:
- Cspg5 acts causally upstream of or within modulation of chemical synaptic transmission [mutant phenotype: PMID 15848802]